Reaction: trans-Aconitate <-> cis-Aconitate (SABIO-RK)

Pseudomonas sp.: aconitate Delta-isomerase (EC 5.3.3.7), ais (A0A0A1H8I4). Source: Enzymatic characterization and gene identification of aconitate isomerase, an enzyme involved in assimilation of trans-aconitic acid, from Pseudomonas sp. WU-0701 (PMID 26293748).
  trans-Aconitate => cis-Aconitate; rate law Michaelis-Menten; recombinant; pH 6, 37 °C; Km(trans-Aconitate) 0.094 M, Vmax 0.0007 M s^-1, kcat 1.8e+04 s^-1, concentration(trans-Aconitate) 0 to 0.05 M, kcat/Km(trans-Aconitate) 1.9e+05 M^-1 s^-1
  cis-Aconitate => trans-Aconitate; rate law Michaelis-Menten; recombinant; pH 6, 37 °C; concentration(cis-Aconitate) 0 to 0.05 M, Km(cis-Aconitate) 0.0049 M, kcat/Km(cis-Aconitate) 8e+05 M^-1 s^-1, Vmax 0.00015 M s^-1, kcat 3900 s^-1
  trans-Aconitate => cis-Aconitate; rate law Michaelis-Menten; pH 6, 37 °C; Vmax 0.0006 M s^-1, concentration(trans-Aconitate) 0 to 0.05 M, kcat/Km(trans-Aconitate) 1.9e+05 M^-1 s^-1, Km(trans-Aconitate) 0.08 M, kcat 1.5e+04 s^-1
  cis-Aconitate => trans-Aconitate; rate law Michaelis-Menten; pH 6, 37 °C; concentration(cis-Aconitate) 0 to 0.05 M, Km(cis-Aconitate) 0.0059 M, Vmax 0.00018 M s^-1, kcat/Km(cis-Aconitate) 7.6e+05 M^-1 s^-1, kcat 4500 s^-1